EC 1.11.1.21: catalase-peroxidase (BRENDA) (part 6 of 7)
Reaction: 2 H2O2

Yamada, Y.; Saijo, S.; Sato, T.; Igarashi, N.; Usui, H.; Fujiwara, T.; Tanaka, N. Crystallization and preliminary X-ray analysis of catalase-peroxidase from the halophilic archaeon Haloarcula marismortui (2001), Acta Crystallogr. Sect. D, 57, 1157-1158.
Organisms: Haloarcula marismortui, Haloarcula marismortui DSM 3752
Protein: katG2 (O59651) [Haloarcula marismortui, Haloarcula marismortui DSM 3752]
Crystal structure: hanging-drop vapour-diffusion method, the rhombic plate-shaped crystals are grown from purified protein solution using (NH4)2SO4 as precipitant at 20°C. The crystal belongs to the monoclinic system, space group C2, and diffract beyond 2.0 A resolution [Haloarcula marismortui]

Cannac-Caffrey, V.; Hudry-Clergeon, G.; Petillot, Y.; Gagnon, J.; Zaccai, G.; Franzetti, B. The protein sequence of an archaeal catalase-peroxidase (1998), Biochimie, 80, 1003-1011.
Organisms: Haloarcula marismortui, Haloarcula marismortui DSM 3752
Protein: katG2 (O59651) [Haloarcula marismortui, Haloarcula marismortui DSM 3752]
Subunits: x * 81254, calculated from sequence [Haloarcula marismortui]; x * 81292, mass spectrometry [Haloarcula marismortui]
Molecular weight: 81254 Da (x * 81254, calculated from sequence) [Haloarcula marismortui]; 81292 Da (x * 81292, mass spectrometry) [Haloarcula marismortui]

Yamada, Y.; Fujiwara, T.; Sato, T.; Igarashi, N.; Tanaka, N. The 2.0 A crystal structure of catalase-peroxidase from Haloarcula marismortui (2002), Nat. Struct. Biol., 9, 691-695.
Organisms: Haloarcula marismortui, Haloarcula marismortui DSM 3752
Protein: katG2 (O59651) [Haloarcula marismortui, Haloarcula marismortui DSM 3752]
Subunits: homodimer (each subunit is composed of two structurally homologous domains with a topology similar to that of class I peroxidase) [Haloarcula marismortui]
Crystal structure: the 2.0 A crystal structure of the enzyme reveals that it is a dimer of two identical subunits. Each subunit is composed of two structurally homologous domains with a topology similar to that of class I peroxidase. The active site is in the N-terminal domain. Although the arrangement of the catalytic residues and the cofactor heme b in the active site is virtually identical to that of class I peroxidases, the heme moiety is buried inside the domain, similar to that in a typical catalase. In the vicinity of the active site, novel covalent bonds are formed among the side chains of three residues, including that of a tryptophan on the distal side of the heme. Together with the C-terminal domain, these covalent bonds fix two long loops on the surface of the enzyme that cover the substrate access channel to the active site. These features provide an explanation for the dual activities of this enzyme [Haloarcula marismortui]

Kamachi, S.; Wada, K.; Tamoi, M.; Shigeoka, S.; Tada, T. The 2.2 A resolution structure of the catalase-peroxidase KatG from Synechococcus elongatus PCC7942 (2014), Acta Crystallogr. Sect. F, 70, 288-293 .
Organisms: Synechococcus elongatus, Synechococcus elongatus PCC7942
Protein: katG (Q31MN3) [Synechococcus elongatus, Synechococcus elongatus PCC7942]
Natural substrates and products: 2 H2O2 -> O2 + H2O [Synechococcus elongatus, Synechococcus elongatus PCC7942]
Cofactors: heme [Synechococcus elongatus]
Crystal structure: vapor diffusion method, using 4.0-4.3 M sodium formate with 100 mM sodium citrate pH 6.0-6.5 as a precipitant [Synechococcus elongatus]
Names used: KatG [Synechococcus elongatus]

Chioti, V.; Zervoudakis, G. Is root catalase a bifunctional catalase-peroxidase? (2017), Antioxidants (Basel), 6, 39.
Organisms: Solanum lycopersicum, Solanum melongena
Natural substrates and products: 2 H2O2 -> O2 + H2O [Solanum lycopersicum, Solanum melongena]
Substrates and products: 2 H2O2 -> O2 + H2O [Solanum lycopersicum, Solanum melongena]
Inhibitors (-): 3-Amino-1,2,4-triazole about 74% residual activity at 0.4 M [Solanum lycopersicum]; 3-Amino-1,2,4-triazole about 80% residual activity at 0.4 M [Solanum melongena]
Source tissue: root [Solanum lycopersicum, Solanum melongena]
Names used: CAT [Solanum lycopersicum, Solanum melongena]

Chioti, V.; Zervoudakis, G. Is root catalase a bifunctional catalase-peroxidase? (2017), Antioxidants (Basel), 6, E39 .
Organisms: Cichorium endivia, Lactuca sativa
Natural substrates and products: 2 H2O2 -> O2 + H2O [Lactuca sativa, Cichorium endivia]
Inhibitors (-): 3-Amino-1,2,4-triazole (about 72% residual activity at 0.4 M) [Cichorium endivia]; 3-Amino-1,2,4-triazole (about 70% residual activity at 0.4 M) [Lactuca sativa]
Source tissue: root [Lactuca sativa, Cichorium endivia]
Names used: CAT [Lactuca sativa, Cichorium endivia]

Njuma, O.; Ndontsa, E.; Goodwin, D. Catalase in peroxidase clothing Interdependent cooperation of two cofactors in the catalytic versatility of KatG (2014), Arch. Biochem. Biophys., 544, 27-39 .
Organisms: Mycobacterium tuberculosis
Natural substrates and products: 2 H2O2 -> O2 + H2O
Cofactors: heme
Names used: KatG

Kudalkar, S.N.; Njuma, O.J.; Li, Y.; Muldowney, M.; Fuanta, N.R.; Goodwin, D.C. A role for catalase-peroxidase large loop 2 revealed by deletion mutagenesis control of active site water and ferric enzyme reactivity (2015), Biochemistry, 54, 1648-1662 .
Organisms: Mycobacterium tuberculosis
Substrates and products: 2,2'-azino-bis(3-ethylbenzthiazoline-6-sulfonic acid) + H2O2 -> oxidized 2,2'-azino-bis(3-ethylbenzthiazoline-6-sulfonic acid) + H2O
Cofactors: heme
KM: 0.023 mM for 2,2'-azino-bis(3-ethylbenzthiazoline-6-sulfonic acid) (mutant enzyme E291K, at pH 5.0 and 23°C); 0.028 mM for 2,2'-azino-bis(3-ethylbenzthiazoline-6-sulfonic acid) (mutant enzyme E291K/E292A, at pH 5.0 and 23°C); 0.037 mM for 2,2'-azino-bis(3-ethylbenzthiazoline-6-sulfonic acid) (mutant enzyme I290A/Q293A, at pH 5.0 and 23°C); 0.05 mM for 2,2'-azino-bis(3-ethylbenzthiazoline-6-sulfonic acid) (mutant enzyme Q293E, at pH 5.0 and 23°C); 0.06 mM for H2O2 (mutant enzyme E291K, at pH 5.0 and 23°C); 0.06 mM for H2O2 (mutant enzyme E291K/E292A, at pH 5.0 and 23°C); 0.07 mM for H2O2 (mutant enzyme I290A/Q293A, at pH 5.0 and 23°C); 0.071 mM for 2,2'-azino-bis(3-ethylbenzthiazoline-6-sulfonic acid) (mutant enzyme E291A, at pH 5.0 and 23°C); 0.078 mM for H2O2 (mutant enzyme Q293A, at pH 5.0 and 23°C); 0.08 mM for H2O2 (mutant enzyme I290V, at pH 5.0 and 23°C); 0.08 mM for 2,2'-azino-bis(3-ethylbenzthiazoline-6-sulfonic acid) (mutant enzyme Q293A, at pH 5.0 and 23°C); 0.081 mM for 2,2'-azino-bis(3-ethylbenzthiazoline-6-sulfonic acid) (mutant enzyme I290V/Q293V, at pH 5.0 and 23°C); 0.087 mM for 2,2'-azino-bis(3-ethylbenzthiazoline-6-sulfonic acid) (wild type enzyme, at pH 5.0 and 23°C); 0.089 mM for H2O2 (mutant enzyme Q293E, at pH 5.0 and 23°C); 0.09 mM for H2O2 (mutant enzyme I290A, at pH 5.0 and 23°C); 0.09 mM for 2,2'-azino-bis(3-ethylbenzthiazoline-6-sulfonic acid) (mutant enzyme Q293V, at pH 5.0 and 23°C); 0.1 mM for H2O2 (mutant enzyme E291A, at pH 5.0 and 23°C); 0.13 mM for 2,2'-azino-bis(3-ethylbenzthiazoline-6-sulfonic acid) (mutant enzyme I290V, at pH 5.0 and 23°C); 0.16 mM for 2,2'-azino-bis(3-ethylbenzthiazoline-6-sulfonic acid) (mutant enzyme I290A, at pH 5.0 and 23°C); 0.21 mM for H2O2 (mutant enzyme I290V/Q293V, at pH 5.0 and 23°C); 0.31 mM for H2O2 (wild type enzyme, at pH 5.0 and 23°C); 0.5 mM for H2O2 (mutant enzyme Q293V, at pH 5.0 and 23°C)
kcat: 13.3 s-1 for 2,2'-azino-bis(3-ethylbenzthiazoline-6-sulfonic acid) (mutant enzyme I290A/Q293A, at pH 5.0 and 23°C); 13.6 s-1 for H2O2 (mutant enzyme I290A/Q293A, at pH 5.0 and 23°C); 15.2 s-1 for 2,2'-azino-bis(3-ethylbenzthiazoline-6-sulfonic acid) (mutant enzyme Q293V, at pH 5.0 and 23°C); 20 s-1 for 2,2'-azino-bis(3-ethylbenzthiazoline-6-sulfonic acid) (mutant enzyme Q293E, at pH 5.0 and 23°C); 22.5 s-1 for 2,2'-azino-bis(3-ethylbenzthiazoline-6-sulfonic acid) (mutant enzyme I290V/Q293V, at pH 5.0 and 23°C); 23.8 s-1 for H2O2 (mutant enzyme Q293E, at pH 5.0 and 23°C); 24 s-1 for H2O2 (mutant enzyme I290V/Q293V, at pH 5.0 and 23°C); 26 s-1 for H2O2 (mutant enzyme I290A, at pH 5.0 and 23°C); 26 s-1 for H2O2 (mutant enzyme I290V, at pH 5.0 and 23°C); 26 s-1 for H2O2 (mutant enzyme Q293V, at pH 5.0 and 23°C); 27.8 s-1 for H2O2 (mutant enzyme Q293A, at pH 5.0 and 23°C); 28.5 s-1 for 2,2'-azino-bis(3-ethylbenzthiazoline-6-sulfonic acid) (mutant enzyme I290V, at pH 5.0 and 23°C); 29.3 s-1 for 2,2'-azino-bis(3-ethylbenzthiazoline-6-sulfonic acid) (mutant enzyme Q293A, at pH 5.0 and 23°C); 29.6 s-1 for 2,2'-azino-bis(3-ethylbenzthiazoline-6-sulfonic acid) (mutant enzyme E291K, at pH 5.0 and 23°C); 32.5 s-1 for 2,2'-azino-bis(3-ethylbenzthiazoline-6-sulfonic acid) (mutant enzyme I290A, at pH 5.0 and 23°C); 34 s-1 for H2O2 (mutant enzyme E291K, at pH 5.0 and 23°C); 35.3 s-1 for H2O2 (mutant enzyme E291K/E292A, at pH 5.0 and 23°C); 38 s-1 for 2,2'-azino-bis(3-ethylbenzthiazoline-6-sulfonic acid) (mutant enzyme E291K/E292A, at pH 5.0 and 23°C); 39.7 s-1 for 2,2'-azino-bis(3-ethylbenzthiazoline-6-sulfonic acid) (mutant enzyme E291A, at pH 5.0 and 23°C); 40 s-1 for H2O2 (mutant enzyme E291A, at pH 5.0 and 23°C); 55 s-1 for 2,2'-azino-bis(3-ethylbenzthiazoline-6-sulfonic acid) (wild type enzyme, at pH 5.0 and 23°C); 83 s-1 for H2O2 (wild type enzyme, at pH 5.0 and 23°C)
kcat/KM: 49 mM-1 s-1 for H2O2 (mutant enzyme Q293V, at pH 5.0 and 23°C); 110 mM-1 s-1 for H2O2 (mutant enzyme I290V/Q293V, at pH 5.0 and 23°C); 140 mM-1 s-1 for 2,2'-azino-bis(3-ethylbenzthiazoline-6-sulfonic acid) (mutant enzyme E291K/E292A, at pH 5.0 and 23°C); 160 mM-1 s-1 for 2,2'-azino-bis(3-ethylbenzthiazoline-6-sulfonic acid) (mutant enzyme Q293V, at pH 5.0 and 23°C); 200 mM-1 s-1 for 2,2'-azino-bis(3-ethylbenzthiazoline-6-sulfonic acid) (mutant enzyme I290A, at pH 5.0 and 23°C); 210 mM-1 s-1 for H2O2 (mutant enzyme I290A/Q293A, at pH 5.0 and 23°C); 220 mM-1 s-1 for 2,2'-azino-bis(3-ethylbenzthiazoline-6-sulfonic acid) (mutant enzyme I290V, at pH 5.0 and 23°C); 268 mM-1 s-1 for H2O2 (mutant enzyme Q293E, at pH 5.0 and 23°C); 270 mM-1 s-1 for H2O2 (wild type enzyme, at pH 5.0 and 23°C); 280 mM-1 s-1 for 2,2'-azino-bis(3-ethylbenzthiazoline-6-sulfonic acid) (mutant enzyme I290V/Q293V, at pH 5.0 and 23°C); 310 mM-1 s-1 for H2O2 (mutant enzyme I290A, at pH 5.0 and 23°C); 350 mM-1 s-1 for 2,2'-azino-bis(3-ethylbenzthiazoline-6-sulfonic acid) (mutant enzyme I290A/Q293A, at pH 5.0 and 23°C); 350 mM-1 s-1 for H2O2 (mutant enzyme I290V, at pH 5.0 and 23°C); 370 mM-1 s-1 for 2,2'-azino-bis(3-ethylbenzthiazoline-6-sulfonic acid) (mutant enzyme Q293A, at pH 5.0 and 23°C); 380 mM-1 s-1 for H2O2 (mutant enzyme Q293A, at pH 5.0 and 23°C); 390 mM-1 s-1 for H2O2 (mutant enzyme E291A, at pH 5.0 and 23°C); 390 mM-1 s-1 for 2,2'-azino-bis(3-ethylbenzthiazoline-6-sulfonic acid) (mutant enzyme Q293E, at pH 5.0 and 23°C); 560 mM-1 s-1 for 2,2'-azino-bis(3-ethylbenzthiazoline-6-sulfonic acid) (mutant enzyme E291A, at pH 5.0 and 23°C); 600 mM-1 s-1 for H2O2 (mutant enzyme E291K, at pH 5.0 and 23°C); 620 mM-1 s-1 for H2O2 (mutant enzyme E291K/E292A, at pH 5.0 and 23°C); 630 mM-1 s-1 for 2,2'-azino-bis(3-ethylbenzthiazoline-6-sulfonic acid) (wild type enzyme, at pH 5.0 and 23°C); 1260 mM-1 s-1 for 2,2'-azino-bis(3-ethylbenzthiazoline-6-sulfonic acid) (mutant enzyme E291K, at pH 5.0 and 23°C)
Variants: E291A (the mutant shows 89% peroxidase activity and 139% catalase activity compared to the wild type enzyme); E291K (the mutant shows 200% peroxidase activity and 79% catalase activity compared to the wild type enzyme); E291K/E292A (the mutant shows 222% peroxidase activity and 102% catalase activity compared to the wild type enzyme); I290A (the mutant shows 31% peroxidase activity and 93% catalase activity compared to the wild type enzyme); I290A/Q293A (the mutant shows 56% peroxidase activity and 64% catalase activity compared to the wild type enzyme); I290V (the mutant shows 35% peroxidase activity and 67% catalase activity compared to the wild type enzyme); I290V/Q293V (the mutant shows 44% peroxidase activity and 47% catalase activity compared to the wild type enzyme); Q293A (the mutant shows 59% peroxidase activity and 102% catalase activity compared to the wild type enzyme); Q293E (the mutant shows 62% peroxidase activity and 80% catalase activity compared to the wild type enzyme); Q293V (the mutant shows 25% peroxidase activity and 44% catalase activity compared to the wild type enzyme)
Cloning: expressed in Escherichia coli BL21(DE3) cells
Purification: Ni-NTA column chromatography
Names used: KatG

Gasselhuber, B.; Graf, M.M.; Jakopitsch, C.; Zamocky, M.; Nicolussi, A.; Furtmueller, P.G.; Oostenbrink, C.; Carpena, X.; Obinger, C. Interaction with the redox cofactor MYW and functional role of a mobile arginine in eukaryotic catalase-peroxidase (2016), Biochemistry, 55, 3528-3541 .
Organisms: Pyricularia grisea, Pyricularia grisea 70-15
Protein: KATG2 (A4QUT2) [Pyricularia grisea, Pyricularia grisea 70-15]
Substrates and products: 2 H2O2 -> O2 + H2O [Pyricularia grisea, Pyricularia grisea 70-15]; guaiacol + H2O2 -> tetraguaiacol + H2O [Pyricularia grisea, Pyricularia grisea 70-15]
kcat: 270 s-1 for H2O2 (mutant enzyme R461A, at pH 5.5 and 30°C) [Pyricularia grisea]; 6450 s-1 for H2O2 (wild type enzyme, at pH 5.3 and 30°C) [Pyricularia grisea]
Variants: R461A (the mutation slightly increases the thermal stability but does not alter the active site architecture or the kinetics of cyanide binding. However, the variant loses the wild type-typical optimum of catalase activity at pH 5.3 but exhibits a broad plateau between pH 4.5 and 7.5) [Pyricularia grisea]
pH optimum: 5.3 [Pyricularia grisea]
Thermal stability: 53 °C (melting temperatures are at 53 and 63°C) [Pyricularia grisea]; 63 °C (melting temperatures are at 53 and 63°C) [Pyricularia grisea]
Crystal structure: sitting drop vapor diffusion method, using 15% (w/v) PEG 4000 and 0.1 M sodium acetate (pH 4.6) [Pyricularia grisea]
Cloning: expressed in Escherichia coli BL21(DE3) Star cells [Pyricularia grisea]
Purification: chelating Sepharose column chromatography, and hydroxyapatite column chromatography [Pyricularia grisea]
Names used: KatG2 [Pyricularia grisea]

Ganini, D.; Petrovich, R.M.; Edwards, L.L.; Mason, R.P. Iron incorporation into MnSOD A (bacterial Mn-dependent superoxide dismutase) leads to the formation of a peroxidase/catalase implicated in oxidative damage to bacteria (2015), Biochim. Biophys. Acta, 1850, 1795-1805 .
Organisms: Escherichia coli
Substrates and products: o-phenylenediamine + H2O2 -> oxidized o-phenylenediamine + H2O
Metals and ions: Fe2+ (the bacterial manganese-dependent SOD A when bound to iron has peroxidase activity)
Cloning: expressed in Escherichia coli Rosetta 2 DE3 cells
Purification: HisPur Cobalt column chromatography
Names used: catalase/peroxidase; FeSOD A

Zamocky, M.; Gasselhuber, B.; Furtmueller, P.G.; Obinger, C. Turning points in the evolution of peroxidase-catalase superfamily molecular phylogeny of hybrid heme peroxidases (2014), Cell. Mol. Life Sci., 71, 4681-4696 .
Organisms: Burkholderia pseudomallei
Natural substrates and products: 2 H2O2 -> O2 + H2O
Cofactors: heme
Names used: catalase/peroxidase; KatG

Latawa, R.; Singh, K.K.; Wanchu, A.; Sethi, S.; Sharma, K.; Sharma, A.; Laal, S.; Verma, I. Specific amplification of gene encoding N-terminal region of catalase-peroxidase protein (KatG-N) for diagnosis of disseminated MAC disease in HIV patients (2014), Diagn. Microbiol. Infect. Dis., 80, 122-129 .
Organisms: Mycobacterium avium, Mycobacterium avium 104
Natural substrates and products: 2 H2O2 -> O2 + H2O [Mycobacterium avium, Mycobacterium avium 104]
Application: medicine (the gene is used for detection of Mycobacterium avium-intracellulare complex disease in HIV patients) [Mycobacterium avium]
Names used: KatG [Mycobacterium avium]

Kamachi, S.; Hirabayashi, K.; Tamoi, M.; Shigeoka, S.; Tada, T.; Wada, K. The crystal structure of isoniazid-bound KatG catalase-peroxidase from Synechococcuselongatus PCC7942 (2015), FEBS J., 282, 54-64 .
Organisms: Synechococcus elongatus, Synechococcus elongatus PCC7942
Protein: katG (Q31MN3) [Synechococcus elongatus, Synechococcus elongatus PCC7942]
Natural substrates and products: 2 H2O2 -> O2 + H2O [Synechococcus elongatus, Synechococcus elongatus PCC7942]
Substrates and products: isoniazid + H2O2 -> oxidized isoniazid + H2O [Synechococcus elongatus, Synechococcus elongatus PCC7942]
KM: 5.6 mM for isoniazid (wild type enzyme, at pH 7.8 and 37°C) [Synechococcus elongatus]; 10.18 mM for isoniazid (mutant enzyme S308T, at pH 7.8 and 37°C) [Synechococcus elongatus]
Variants: S308T (the mutant shows strongly reduced activity compared to the wild type enzyme) [Synechococcus elongatus]
Crystal structure: in complex with isoniazid, sitting drop vapor diffusion method, using 4.3 M sodium formate and 100 mM sodium citrate, pH 6.4 [Synechococcus elongatus]
Cloning: expressed in Escherichia coli BL21(DE3)pLysS cells [Synechococcus elongatus]
Purification: Q Sepharose column chromatography and Mono Q column chromatography [Synechococcus elongatus]
Names used: KatG [Synechococcus elongatus]

Unissa, A.N.; Doss C, G.P.; Kumar, T.; Swathi, S.; Lakshmi, A.R.; Hanna, L.E. Analysis of interactions of clinical mutants of catalase-peroxidase (KatG) responsible for isoniazid resistance in Mycobacterium tuberculosis with derivatives of isoniazid (2017), J. Glob. Antimicrob. Resist., 11, 57-67 .
Organisms: Mycobacterium tuberculosis
Natural substrates and products: 2 H2O2 -> O2 + H2O
Substrates and products: isoniazid + H2O2 -> ?
Variants: S315G (the mutation leads to isoniazid resistance); S315I (the mutation leads to isoniazid resistance); S315N (the mutation leads to isoniazid resistance); S315R (the mutation leads to isoniazid resistance); S315T (the mutation leads to isoniazid resistance)
Names used: KatG

Philibert, T.; Rao, Z.; Yang, T.; Zhou, J.; Huang, G.; Irene, K.; Samuel, N. Heterologous expression and characterization of a new heme-catalase in Bacillus subtilis 168 (2016), J. Ind. Microbiol. Biotechnol., 43, 729-740 .
Organisms: Bacillus pumilus, Bacillus pumilus ML 413
Protein: A0A143G976 [Bacillus pumilus, Bacillus pumilus ML 413]
Substrates and products: 2 H2O2 -> 2 H2O + O2 [Bacillus pumilus, Bacillus pumilus ML 413]; peroxyacetic acid + 2,2'-azino-bis(3-ethylbenzthiazoline-6-sulfonic acid) -> ? [Bacillus pumilus, Bacillus pumilus ML 413]
Cofactors: heme [Bacillus pumilus]
Metals and ions: Fe2+ (1 mM, 110% of initial activity) [Bacillus pumilus]
Inhibitors (-): 3-Amino-1,2,4-triazole (5 mM, 35% inhibition) [Bacillus pumilus]; 3-Amino-4-hydroxybenzoic acid (50 mM, 30% residual activity) [Bacillus pumilus]; Co2+ (1 mM, 25% residual activity) [Bacillus pumilus]; Cu2+ (1 mM, 30% residual activity) [Bacillus pumilus]; hydroxylammonium chloride (0.5 mM, 70% inhibition) [Bacillus pumilus]
KM: 0.97 mM for peroxyacetic acid (pH 4.5, 37°C) [Bacillus pumilus]; 59.6 mM for H2O2 (pH 7.0, 37°C) [Bacillus pumilus]
kcat: 19.42 s-1 for peroxyacetic acid (pH 4.5, 37°C) [Bacillus pumilus]; 322000 s-1 for H2O2 (pH 7.0, 37°C) [Bacillus pumilus]
kcat/KM: 20.02 mM-1 s-1 for peroxyacetic acid (pH 4.5, 37°C) [Bacillus pumilus]; 5410 mM-1 s-1 for H2O2 (pH 7.0, 37°C) [Bacillus pumilus]
Specific activity: 55784 µmol/min/mg (substrate H2O2, pH 7.0, 37°C) [Bacillus pumilus]
Function: physiological function (expression in Bacillus subtilis improves its resistance to oxidative stress) [Bacillus pumilus]
pH optimum: 7 [Bacillus pumilus]
Temperature optimum: 40 °C [Bacillus pumilus]
pH stability: 6-11 [Bacillus pumilus]; 9 (14 h, 80% residual activity) [Bacillus pumilus]
Thermal stability: 60 °C (rapid decrease in stability) [Bacillus pumilus]
Stability: 20°C, 20 h, 90% residual activity [Bacillus pumilus]
Crystal structure: molecular modeling of structure reveals highly conserved catalytic residues His57 and Asn130 in the heme cavity and Asp110 in the main channel [Bacillus pumilus]
Cloning: expression in Bacillus subtilis [Bacillus pumilus]
Names used: katX2 [Bacillus pumilus]

Pimentel, A.L.; de Lima Scodro, R.B.; Caleffi-Ferracioli, K.R.; Siqueira, V.L.; Campanerut-Sa, P.A.; Lopes, L.D.; de Almeida, A.L.; Cardoso, R.F.; Seixas, F.A. Mutations in catalase-peroxidase KatG from isoniazid resistant Mycobacterium tuberculosis clinical isolates insights from molecular dynamics simulations (2017), J. Mol. Model., 23, 121 .
Organisms: Mycobacterium tuberculosis, Mycobacterium tuberculosis H37Rv
Protein: katG (P9WIE5) [Mycobacterium tuberculosis, Mycobacterium tuberculosis H37Rv]
Natural substrates and products: 2 H2O2 -> O2 + H2O [Mycobacterium tuberculosis, Mycobacterium tuberculosis H37Rv]
Substrates and products: 2,2'-azino-bis(3-ethylbenzthiazoline-6-sulfonic acid) + H2O2 -> oxidized 2,2'-azino-bis(3-ethylbenzthiazoline-6-sulfonic acid) + H2O [Mycobacterium tuberculosis, Mycobacterium tuberculosis H37Rv]
Names used: KatG [Mycobacterium tuberculosis]

Vidossich, P.; Loewen, P.C.; Carpena, X.; Fiorin, G.; Fita, I.; Rovira, C. Binding of the antitubercular pro-drug isoniazid in the heme access channel of catalase-peroxidase (KatG). A combined structural and metadynamics investigation (2014), J. Phys. Chem. B, 118, 2924-2931 .
Organisms: Burkholderia pseudomallei, Burkholderia pseudomallei 1710b
Protein: katG (Q3JNW6) [Burkholderia pseudomallei, Burkholderia pseudomallei 1710b]
Substrates and products: isoniazid + H2O2 -> ? [Burkholderia pseudomallei, Burkholderia pseudomallei 1710b]
Cofactors: heme [Burkholderia pseudomallei]
Variants: A143Q (the mutant shows unchanged catalase and peroxidase activities compared to the wild type enzyme) [Burkholderia pseudomallei]; A143V (the mutant shows unchanged catalase and peroxidase activities compared to the wild type enzyme) [Burkholderia pseudomallei]; A290Q (the mutant shows unchanged catalase and peroxidase activities compared to the wild type enzyme) [Burkholderia pseudomallei]; A290Y (the mutant shows unchanged catalase and peroxidase activities compared to the wild type enzyme) [Burkholderia pseudomallei]; D141A (the mutant shows reduced catalase and peroxidase activities compared to the wild type enzyme) [Burkholderia pseudomallei]; E242Q (the mutant shows unchanged catalase and peroxidase activities compared to the wild type enzyme) [Burkholderia pseudomallei]; L209D (the mutant shows unchanged catalase and peroxidase activities compared to the wild type enzyme) [Burkholderia pseudomallei]; L236D (the mutant shows unchanged catalase and peroxidase activities compared to the wild type enzyme) [Burkholderia pseudomallei]; Q233E (the mutant shows unchanged catalase and peroxidase activities compared to the wild type enzyme) [Burkholderia pseudomallei]; W309F (the mutant shows unchanged catalase and peroxidase activities compared to the wild type enzyme) [Burkholderia pseudomallei]
Crystal structure: mutant enzyme D141A in complex with isoniazid, hanging drop vapor diffusion method, using 16-20% (w/v) PEG 4000, 20% (w/v) 2-methyl-2,4-pentanediol, and 0.1 M sodium citrate pH 5.6 [Burkholderia pseudomallei]
Names used: KatG [Burkholderia pseudomallei]

Gao, S.; Gold, S.E.; Glenn, A.E. Characterization of two catalase-peroxidase encoding genes in Fusarium verticillioides reveals differential responses to in vitro versus in planta oxidative challenges (2017), Mol. Plant Pathol., 19, 1127-1139.
Organisms: Fusarium verticillioides, Fusarium verticillioides JFL A00999, Fusarium verticillioides M3125
Natural substrates and products: 2 H2O2 -> O2 + H2O [Fusarium verticillioides, Fusarium verticillioides JFL A00999, Fusarium verticillioides M3125]
Substrates and products: isoniazid + H2O2 -> ? [Fusarium verticillioides, Fusarium verticillioides JFL A00999, Fusarium verticillioides M3125]
Names used: CP01 [Fusarium verticillioides]; CP02 [Fusarium verticillioides]; KatG [Fusarium verticillioides]

Loewen, P.; Villanueva, J.; Switala, J.; Donald, L.; Ivancich, A. Unprecedented access of phenolic substrates to the heme active site of a catalase Substrate binding and peroxidase-like reactivity of Bacillus pumilus catalase monitored by X-ray crystallography and EPR spectroscopy (2015), Proteins, 83, 853-866 .
Organisms: Bacillus pumilus
Substrates and products: 2 H2O2 -> 2 H2O + O2; for phenolic substrates, the phenolic oxygen is not directly coordinated to the heme iron. No substrates: pyrogallol, catechol, or hydroquinone; peroxyacetic acid + 2,2'-azino-bis(3-ethylbenzthiazoline-6-sulfonic acid) -> ?
Cofactors: heme (one pentacoordinated heme b per subunit, residue Tyr340 is the axial ligand)
kcat: 339000 s-1 for H2O2 (pH 7.0, 37°C)
Subunits: x * 58000, SDS-PAGE
Crystal structure: to 1.65-1.95 A resolution. One binding site in the main access channel and one site on the protein surface accommodate pyrogallol, catechol, resorcinol, guaiacol, hydroquinone, and 2-chlorophenol. A third site, in the heme distal side, accommodates only pyrogallol and catechol and interacts with the heme iron and the catalytic His and Arg residues
Names used: BW16_04845

Fita, I.; Carpena, X.; Loewen, P. Chapter 7 Catalase-peroxidase (KatG) structure and function (2016), RSC Metallobiol., 2016, 135-155 .
Organisms: Haloarcula marismortui
Substrates and products: isoniazid + H2O2 -> ?
Cofactors: heme
Subunits: homodimer
Names used: KatG

Purka, P.; Ihsanawat, I.; Natalia, D.; Syah, Y.; Retnoningrum, D.; Kusuma, H. Mutation of katG in a clinical isolate of Mycobacterium tuberculosis Effects on catalase-peroxidase for isoniazid activation (2016), Ukr. Biochem. J., 88, 71-81 .
Organisms: Mycobacterium tuberculosis, Mycobacterium tuberculosis H37Rv
Protein: katG (P9WIE5) [Mycobacterium tuberculosis, Mycobacterium tuberculosis H37Rv]
Substrates and products: 2 H2O2 -> O2 + H2O [Mycobacterium tuberculosis, Mycobacterium tuberculosis H37Rv]; isoniazid + phenol + H2O2 -> benzoquinone + ? [Mycobacterium tuberculosis, Mycobacterium tuberculosis H37Rv]; o-dianisidine + tert-butyl hydroperoxide + H2O2 -> o-dianisidin quinone diimine + ? [Mycobacterium tuberculosis, Mycobacterium tuberculosis H37Rv]
KM: 0.25 mM for o-Dianisidine (wild type enzyme, at pH 4.5 and 30°C) [Mycobacterium tuberculosis]; 0.35 mM for o-Dianisidine (mutant enzyme N238S, at pH 4.5 and 30°C) [Mycobacterium tuberculosis]; 3.16 mM for H2O2 (wild type enzyme, at pH 7.0 and 30°C) [Mycobacterium tuberculosis]; 4.44 mM for H2O2 (mutant enzyme N238S, at pH 7.0 and 30°C) [Mycobacterium tuberculosis]
kcat: 33.3 s-1 for o-Dianisidine (mutant enzyme N238S, at pH 4.5 and 30°C) [Mycobacterium tuberculosis]; 49 s-1 for o-Dianisidine (wild type enzyme, at pH 4.5 and 30°C) [Mycobacterium tuberculosis]; 227.5 s-1 for H2O2 (mutant enzyme N238S, at pH 7.0 and 30°C) [Mycobacterium tuberculosis]; 272.3 s-1 for H2O2 (wild type enzyme, at pH 7.0 and 30°C) [Mycobacterium tuberculosis]
kcat/KM: 51.2 mM-1 s-1 for H2O2 (mutant enzyme N238S, at pH 7.0 and 30°C) [Mycobacterium tuberculosis]; 86.2 mM-1 s-1 for H2O2 (wild type enzyme, at pH 7.0 and 30°C) [Mycobacterium tuberculosis]; 96 mM-1 s-1 for o-Dianisidine (mutant enzyme N238S, at pH 4.5 and 30°C) [Mycobacterium tuberculosis]; 199 mM-1 s-1 for o-Dianisidine (wild type enzyme, at pH 4.5 and 30°C) [Mycobacterium tuberculosis]
Variants: N238S (the catalytic efficiency (Kcat/KM) of the mutant decreases to 41 and 52% for catalase and peroxidase, respectively, compared to the wild type enzyme) [Mycobacterium tuberculosis]
Subunits: x * 80000, SDS-PAGE [Mycobacterium tuberculosis]
Cloning: expressed in Escherichia coli BL21(DE3) cells [Mycobacterium tuberculosis]
Purification: HisTrap column chromatography [Mycobacterium tuberculosis]
Names used: KatG [Mycobacterium tuberculosis]

BRENDA reference 764015
Organisms: Neurospora crassa, Neurospora crassa 74-OR23-1A, Neurospora crassa ATCC 24698, Neurospora crassa CBS 708.71, Neurospora crassa DSM 1257, Neurospora crassa FGSC 987
Protein: katG (Q8X182) [Neurospora crassa, Neurospora crassa 74-OR23-1A, Neurospora crassa ATCC 24698, Neurospora crassa CBS 708.71, Neurospora crassa DSM 1257, Neurospora crassa FGSC 987]
Natural substrates and products: 2 H2O2 -> O2 + 2 H2O [Neurospora crassa, Neurospora crassa CBS 708.71, Neurospora crassa 74-OR23-1A, Neurospora crassa DSM 1257, Neurospora crassa ATCC 24698, Neurospora crassa FGSC 987]
Substrates and products: CAT-2 requires the Met-Tyr-Trp adduct for catalase activity. CAT-2 Arg426 is oriented towards the M-Y-W adduct, interacting with the deprotonated Tyr238 hydroxyl group. The second-order rate constant is one order of magnitude higher for CAT-2_intein compared to CAT-2_His6 besides the CAT-2_His6 enzyme does not saturate with o-dianisidine. Because the N-terminal end is close to the entrance channel, its increased size due to the histidine tag can possibly interfere with the channel [Neurospora crassa, Neurospora crassa CBS 708.71, Neurospora crassa 74-OR23-1A, Neurospora crassa DSM 1257, Neurospora crassa ATCC 24698, Neurospora crassa FGSC 987]; o-dianisidine + H2O2 -> oxidized o-dianisidine + 2 H2O [Neurospora crassa, Neurospora crassa CBS 708.71, Neurospora crassa 74-OR23-1A, Neurospora crassa DSM 1257, Neurospora crassa ATCC 24698, Neurospora crassa FGSC 987]
Cofactors: heme (The amino acids residues that are essential for both activities are His91, Asn121 and Arg87 of the distal side of the heme cavity and His279, Asp389 and Trp330 of the proximal side, together with the M-Y-W adduct, Arg426 and Asp120, which are only required for the catalase reaction) [Neurospora crassa]
Metals and ions: Fe2+ (in the heme group) [Neurospora crassa]; K+ (the CAT-2 homodimer crystallographic structure contains two K+ ions bound by Glu107 residues, binding structure, modeling, overview) [Neurospora crassa]
KM: Michaelis-Menten kinetics [Neurospora crassa]; 53 mM for H2O2 (pH 5.5, 25°C, recombinant intein-tagged enzyme) [Neurospora crassa]
kcat: 44 s-1 for o-Dianisidine (pH 5.0, 25°C, recombinant intein-tagged enzyme) [Neurospora crassa]; 98 s-1 for H2O2 (pH 5.0, 25°C, with o-dianisidine, recombinant intein-tagged enzyme) [Neurospora crassa]; 551 s-1 for H2O2 (pH 5.5, 25°C, recombinant intein-tagged enzyme) [Neurospora crassa]
Specific activity: 14.9 µmol/min/mg (purified recombinant intein-tagged enzyme, pH 5.5, 25°C, peroxidase activity) [Neurospora crassa]
Function: CAT-2 Arg426 is oriented towards the M-Y-W adduct, interacting with the deprotonated Tyr238 hydroxyl group. A perhydroxy modification of the indole nitrogen of Trp90 is oriented toward the catalytic His91. In contrast to cytochrome c peroxidase and ascorbate peroxidase, the catalase-peroxidase heme propionates are not exposed to the solvent. Together with other Nueorspora crassa enzymes that utilize H2O2 as a substrate, CAT-2 has many tryptophan and proline residues at its surface, probably related to H2O2 selection in water. Potentiometric titration of CAT-2 metalloenzyme sample in phosphate buffer, pH 7.0, at 25°C, CAT-2 is reduced with sodium dithionite and reoxidized with potassium ferricyanide following the changes with a spectrophotometer. The amino acids residues that are essential for both activities are His91, Asn121 and Arg87 of the distal side of the heme cavity and His279, Asp389 and Trp330 of the proximal side, together with the M-Y-W adduct, Arg426 and Asp120, which are only required for the catalase reaction. Structure comparisons, overview [Neurospora crassa]; physiological function (CAT-2 is a fungal catalase-peroxidase (CP). In contrast to catalases, CPs are bi-functional enzymes having both catalase activity and peroxidase activity. CPs are homodimeric heme-oxidoreductases. CAT-2 is induced during asexual spore formation in Neurospora crassa) [Neurospora crassa]
Expression: up-regulated (the catalase-peroxidase in Neurospora crassa, CAT-2, is a developmentally regulated enzyme: both gene expression and CAT-2 activity are induced at the stationary growth phase and during adhesion of hyphae, aerial hyphae growth and conidia formation. Gene expression and CAT-2 activity are induced when the fungus is deprived of a carbon source, or when glucose is replaced by a poor carbon sources) [Neurospora crassa]
Localisation: cytosol (CAT-2 is mainly if not entirely cytoplasmic) [Neurospora crassa]
Source tissue: hypha [Neurospora crassa]; the catalase-peroxidase in Neurospora crassa, CAT-2, is a developmentally regulated enzyme: both gene expression and CAT-2 activity are induced at the stationary growth phase and during adhesion of hyphae, aerial hyphae growth and conidia formation. gene expression and CAT-2 activity are induced when the fungus is deprived of a carbon source, or when glucose is replaced by a poor carbon sources [Neurospora crassa]; mycelium [Neurospora crassa]
Subunits: homodimer (2 * 88500, SDS-PAGE) [Neurospora crassa]; the N-terminal domain sequence is well conserved, it contains heme b and is enzymatically active. The heme-less inactive C-terminal domain sequence is less well conserved, but is required for dimerization of the enzyme and for the conformation of the active heme cavity of the N-terminal half [Neurospora crassa]
Molecular weight: 177000 Da (recombinant intein-tagged enzyme, gel filtration) [Neurospora crassa]
pH optimum: 5 (peroxidase activity) [Neurospora crassa]; 5.5 (catalyase activity) [Neurospora crassa]
Temperature optimum: 25 °C (assay at) [Neurospora crassa]
pI: 6.57 (isoelectric focusing, recombinant intein-tagged enzyme) [Neurospora crassa]
Crystal structure: purified recombinant His6-tagged enzyme CAT-2, (1) microbatch method, mixing 800 nl of 20 mg/ml protein in 50 mM phosphate Na/K, pH 7.0, 150 mM NaCl, and 0.5% noctyl-beta-D-glycoside with 800 nl of crystallization solution containing 0.2 M calcium acetate and 20% PEG 3350, the drops are covered with 0.01 ml of paraffin oil for 7 days at 18°C, (2) sitting drop vapor diffusion technique, mixing of 200 nl of 42 mg/ml protein in 50 mM arginine/glutamate, pH 7.5, with 200 nl of crystallization solution containing 9% PEG 8000, 225 mM magnesium chloride, and 100 mM Tris/HCl, pH 7.0, at 18°C, 3-4 weeks. X-ray diffraction structure determination and analysis at 2.9 A and 2.6 A resolution, respectively, structure modeling [Neurospora crassa]
Cloning: gene cat-2, recombinant expression of N-terminally His6-tagged enzyme in Escherichia coli strain M15/pREP4, recombinant expression of C-terminally intein-tagged enzyme in Escherichia coli [Neurospora crassa]
Purification: recombinant N-terminally His6-tagged enzyme 5.1fold (peroxidase activity) from Escherichia coli strain M15/pREP4 by nickel affinity chromatography, ultrafiltration, and gel filtration. Recombinant C-terminally intein-tagged enzyme 22.5fold from Escherichia coli by chitin affinity chromatography and treatment thereafter with a high concentration of DTT to excise the intein [Neurospora crassa]
Names used: CAT-2 [Neurospora crassa]; KatG [Neurospora crassa]